Caption: Putative Zika virus entry pathway and the secretory autophagy/exosome pathway in the trophoblast cell. 3-methyladenine and wortmannin inhibit both autophagosome formation and endosomal carrier vesicle formation (Nour et al., ). In the absence of these vesicles, Zika virus may either fail to fuse completely with the early endosome membrane or it may fuse with as yet unidentified endosomal compartments in which the nucleocapsid remains trapped (Nour et al., ). Chloroquine and its derivative hydroxychloroquine are lysosomal lumen alkalizers, which inhibit degradative autophagy by neutralizing the acidic pH in the lumen of lysosomal vesicles (Vakifahmetoglu-Norberg et al., ). Metformin (Fedson, ) and Carbamazepine (Schiebler et al., ) induce autophagic killing of pathogenic microbes (degradative autophagy). mTORC inhibitors Torin 1 and rapamycin stimulate autophagy, but inhibit exosome release evidently (Fader et al., ), therefore limiting Zika virus transfer through the placental barrier. However, Torin 1 and rapamycin may enhance virus replication (Hamel et al., ). Alternatively, exosome-specific inhibitors nSMase2, GW4869 and spiroepoxide (Li et al., ) may prevent the transfer, although their drug safeties need further studies.
Paper: The Role of Secretory Autophagy in Zika Virus Transfer through the Placental Barrier. Zhong-Wei Zhang, et al. Front Cell Infect Microbiol. 2016;6:206. PMC5220013, F1
Pathway figure: Putative Zika virus entry pathway and the secretory autophagy/exosome pathway in the trophoblast cell
